Relations of Homo sapiens ITM2A in PhosphoSitePlus, through Pathway Commons

ITM2A has its phosphorylation controlled by HUNK [PMID 31438969].